Regulon: glaR regulon
Species: Escherichia coli str. K-12 substr. MG1655
Database: Abasy Atlas
Regulator gene: DNA-binding transcriptional repressor GlaR

Repressed targets (5):
- gabP (b2663), 4-aminobutyrate:H+ symporter: strong evidence
- lhgD, L-2-hydroxyglutarate dehydrogenase: strong evidence
- gabD (b2661), succinate-semialdehyde dehydrogenase (NADP(+)) GabD: strong evidence
- gabT (b2662), 4-aminobutyrate aminotransferase monomer: strong evidence
- glaH, glutarate dioxygenase GlaH: strong evidence
